Curated chemical-gene interactions, Comparative Toxicogenomics Database
Organism: Mus musculus

The compound results in decreased expression of mRNA:
- Tac2, Tac4, Tacr3 (PMID 19627578)

The compound affects the expression of mRNA:
- Tac1 (PMID 19627578)

The compound results in increased expression of mRNA:
- Tacr1 (PMID 19627578)

Compound: estradiol-17 beta-benzoate (MeSH C010452)
